MNXR157721: Galactolipid galactosyltransferase(18:1(9Z)/16:3(6Z,9Z,12Z))

Reaction: 1,2-Diacyl-sn-glycerol(16:1(9Z)/16:3(6Z,9Z,12Z)) (MNXM1091522) + Digalactosyl-diacylglycerol(18:1(9Z)/16:3(6Z,9Z,12Z)) (MNXM1092842) = 1,2-Diacyl-3-O-galactosyl-sn-glycerol(16:1(9Z)/16:3(6Z,9Z,12Z)) (MNXM1093368) + 1,2-Diacyl-3-O-galactosyl-sn-glycerol(18:1(9Z)/16:3(6Z,9Z,12Z)) (MNXM1093375)
Not balanced or not checked.
Compounds:
- 1,2-Diacyl-sn-glycerol(16:1(9Z)/16:3(6Z,9Z,12Z)) (MNXM1091522; biggM:12dgr1619Z163n4)
- Digalactosyl-diacylglycerol(18:1(9Z)/16:3(6Z,9Z,12Z)) (MNXM1092842; biggM:dgdg1819Z163n4)
- 1,2-Diacyl-3-O-galactosyl-sn-glycerol(16:1(9Z)/16:3(6Z,9Z,12Z)) (MNXM1093368; biggM:mgdg1619Z163n4)
- 1,2-Diacyl-3-O-galactosyl-sn-glycerol(18:1(9Z)/16:3(6Z,9Z,12Z)) (MNXM1093375; biggM:mgdg1819Z163n4)

The same reaction in each source database:
- BiGG GGGT_OLE_HDTE_14_h (Galactolipid galactosyltransferase(18:1(9Z)/16:3(6Z,9Z,12Z))): Digalactosyl-diacylglycerol(18:1(9Z)/16:3(6Z,9Z,12Z)) + 1,2-Diacyl-sn-glycerol(16:1(9Z)/16:3(6Z,9Z,12Z)) = 1,2-Diacyl-3-O-galactosyl-sn-glycerol(16:1(9Z)/16:3(6Z,9Z,12Z)) + 1,2-Diacyl-3-O-galactosyl-sn-glycerol(18:1(9Z)/16:3(6Z,9Z,12Z))
